One subsystem of iECDH10B_1368, a genome-scale metabolic model of Escherichia coli str. K-12 substr. DH10B: 27 reactions and 32 genes.

reaction | equation | compartment | EC | gene rule | PMID
Aconitate isomerase (spontaneous) | Trans-Aconitate <=> Cis-Aconitate | cytosol | 5.3.3.7 | none (spontaneous) | -
Trans-aconitate methyltransferase | Trans-Aconitate + S-Adenosyl-L-methionine => E-3-carboxy-2-pentenedioate 6-methyl ester + S-Adenosyl-L-homocysteine | cytosol | 2.1.1.144 | tam | -
Apolipoprotein N-acyltransferase (phosphatidylethanolamine, periplasm) | Applipoprotein + Phosphatidylethanolamine (dihexadecanoyl, n-C16:0) => 2-Acyl-sn-glycero-3-phosphoethanolamine (n-C16:0) + Lipoprotein | periplasm | - | lnt and lpp | -
Apolipoprotein N-acyltransferase (phosphatidylglycerol, periplasm) | Applipoprotein + Phosphatidylglycerol (dihexadecanoyl, n-C16:0) => 2-Acyl-sn-glycero-3-phosphoglycerol (n-C16:0) + Lipoprotein | periplasm | - | lnt and lpp | -
Choline dehydrogenase | Choline + NAD+ => Betaine aldehyde + H+ + NADH | cytosol | 1.1.1.1 | betA | -
Betaine-aldehyde dehydrogenase | Betaine aldehyde + H2O + NAD+ => Glycine betaine + 2 H+ + NADH | cytosol | 1.2.1.8 | betB | -
Betaine-aldehyde dehydrogenase | Betaine aldehyde + H2O + NADP+ => Glycine betaine + 2 H+ + NADPH | cytosol | 1.2.1.8 | betB | -
Catalase | 2 Hydrogen peroxide => 2 H2O + O2 | cytosol | 1.11.1.21, 1.11.1.6 | katE or katG | - Closed in the default model.
Carbamate kinase | ATP + CO2 + Ammonium <=> ADP + Carbamoyl phosphate + 2 H+ | cytosol | 2.7.2.2 | ybcF or yqeA | -
Cyanide sulfurtransferase | Hydrogen cyanide + Thiosulfate => H+ + Sulfite + Thiocyanate | cytosol | 2.8.1.1 | glpE | -
DsbA protein reoxidation reaction (aerobic) | Periplasmic protein disulfide isomerase I (reduced) [periplasm] + Ubiquinone-8 [cytosol] => Periplasmic protein disulfide isomerase I (oxidized) [periplasm] + Ubiquinol-8 [cytosol] | several | - | dsbA and dsbB | -
DsbA protein reoxidation reaction (anaerobic) | Periplasmic protein disulfide isomerase I (reduced) [periplasm] + Menaquinone 8 [cytosol] => Periplasmic protein disulfide isomerase I (oxidized) [periplasm] + Menaquinol 8 [cytosol] | several | - | dsbA and dsbB | -
DsbC:glutathione thiotransferase | Protein disulfide isomerase II (oxidized) + 2 Reduced glutathione => Protein disulfide isomerase II (reduced) + Oxidized glutathione | periplasm | - | dsbC | -
DsbD reductase | Fused thiol:disulfide interchange protein (oxidized) + Reduced thioredoxin => Fused thiol:disulfide interchange protein (reduced) + Oxidized thioredoxin | cytosol | - | (dipZ and trxC) or (dipZ and trxA) | -
DsbG:glutathione thiotransferase | Periplasmic disulfide isomerase/thiol-disulphide oxidase (oxidized) + 2 Reduced glutathione => Periplasmic disulfide isomerase/thiol-disulphide oxidase (reduced) + Oxidized glutathione | periplasm | - | dsbG | -
Glutaredoxin reductase | Glutaredoxin (oxidized) + 2 Reduced glutathione => Glutaredoxin (reduced) + Oxidized glutathione | cytosol | 1.8.4.2 | grxB or grxC or grxD or grxA | -
Glutathione peridoxase | 2 Reduced glutathione + Hydrogen peroxide => Oxidized glutathione + 2 H2O | cytosol | 1.11.1.9 | btuE | -
HCO3 equilibration reaction | CO2 + H2O <=> H+ + Bicarbonate | cytosol | 4.2.1.1 | can | -
Flavodoxin reductase (NADPH) | 2 Flavodoxin semi oxidized + NADPH => 2 Flavodoxin reduced + H+ + NADP+ | cytosol | - | (fldA and fpr) or (fldB and fpr) | -
Oxamate transcarbamoylase | Oxalureate + Phosphate => Carbamoyl phosphate + Oxamate | cytosol | 2.1.3.5 | - | -
Phosphonate hydrogenase (periplasm) | H2O + Phosphonate => Hydrogen + Phosphate | periplasm | - | phoA | -
Selenophosphate synthase | ATP + H2O + Selenide => AMP + Phosphate + Selenophosphate | cytosol | 2.7.9.3 | selD | -
Superoxide dismutase | 2 H+ + 2 Superoxide anion => Hydrogen peroxide + O2 | cytosol | 1.15.1.1 | sodA or sodB | - Closed in the default model.
Superoxide dismutase | 2 H+ + 2 Superoxide anion => Hydrogen peroxide + O2 | periplasm | 1.15.1.1 | sodC | - Closed in the default model.
Hydrogen peroxide reductase (thioredoxin) | Hydrogen peroxide + Reduced thioredoxin => 2 H2O + Oxidized thioredoxin | cytosol | 1.11.1.15, 1.11.1.16 | (bcp and trxA) or (bcp and trxC) or btuE | -
Uricase | 2 H2O + O2 + Urate => Allantoin + CO2 + Hydrogen peroxide | cytosol | 1.7.3.3 | - | -
Flavodoxin reductase (NADPH) | Flavodoxin (oxidized) - obsolete + H+ + NADPH => Flavodoxin (reduced) - obsolete + NADP+ | cytosol | 1.19.1.1 | (fldA and fpr) or (fldB and fpr) | -

Genes: tam, lnt, lpp, betB, betA, katE, katG, ybcF, yqeA, glpE, dsbA, dsbB, dsbC, dipZ, trxC, trxA, dsbG, grxB, grxC, grxD, grxA, btuE, can, fldA, fpr, fldB, phoA, selD, sodA, sodB, sodC, bcp

Subsystem: Unassigned